Drug: Technetium Tc 99m oxidronate (USP)
KEGG drug D06041
Also called: Tecnescan hdp (TN)

## Efficacy
Diagnostic aid (skeletal imaging), Radioactive agent

## Classification
Anatomical Therapeutic Chemical (ATC) classification > V VARIOUS > V09 DIAGNOSTIC RADIOPHARMACEUTICALS > V09B SKELETON > V09BA Technetium (99mTc) compounds > V09BA01 Technetium (99mTc) oxidronic acid

## Comment
ATC code: V09BA01
Product: D06041<US>

## Cross-references
PubChem: 47207699
